Caption: Schematic diagram of Network and Pathway Analysis of Chemical-Gene interaction using Comparative Toxicogenomics Database (CTD) (Version Nov. 2016).
Paper: Pathogenesis-Related Gene Expression in Response to Trachyspermum ammi Supplementation Along With Probiotics in Chicken Salmonellosis and Insights in Drug Therapeutics. Zulfqarul Haq, et al. Front Vet Sci. 2022;9:866614. PMC9201639, F4
Pathway figure: Pathogenesis-Related Gene Expression in Response to Trachyspermum ammi Supplementation Along With Probiotics in Chicken Salmonellosis and Insights in Drug Therapeutics
